Curated chemical-gene interactions, Comparative Toxicogenomics Database
Organism: Pusa sibirica

The compound results in increased activity of protein:
- NR1I3 (PMID 19746742)

Compound: nonachlor (MeSH C001870)
